# Calcium-binding protein 5 (gene CABP5, UniProt Q9N1Q8, BMDBP02785)

Organism: Bos taurus
Type: enzyme
General function: Involved in calcium ion binding
Specific function: Inhibits calcium-dependent inactivation of L-type calcium channel and shifts voltage dependence of activation to more depolarized membrane potentials. Involved in the transmission of light signals (By similarity).

## Associated metabolites
Calcium